Receptor: Acvr2a+Bmpr1b
Organism: Mus musculus

Ligands in cell-cell communication lists:
1. Bmp2 (Bone morphogenetic protein 2): listed by LIANA mouse consensus
2. Bmp4 (Bone morphogenetic protein 4): listed by LIANA mouse consensus
3. Bmp5 (Bone morphogenetic protein 5): listed by LIANA mouse consensus
4. Bmp6 (Bone morphogenetic protein 6): listed by LIANA mouse consensus
5. Bmp7 (Bone morphogenetic protein 7): listed by LIANA mouse consensus
6. Bmp8a (Bone morphogenetic protein 8A): listed by LIANA mouse consensus
7. Gdf5 (Growth/differentiation factor 5): listed by LIANA mouse consensus
8. Gdf6 (Growth/differentiation factor 6): listed by LIANA mouse consensus
9. Gdf7 (Growth/differentiation factor 7): listed by LIANA mouse consensus